Fluorobenzoate degradation (pathway)

ModelSEED model template for microbial. Each reaction is followed by the functional roles that bring it into a model.

ATP + CoA + 4-Chlorobenzoate <=> PPi + AMP + 4-Chlorobenzoyl-CoA (rxn02764; conditional)
NADP + Cl- + 4-Chlorobenzoyl-CoA <=> NADPH + 2,4-Dichlorobenzoyl-CoA (rxn03588; conditional)
ATP + CoA + 2,4-Dichlorobenzoate <=> PPi + AMP + 2,4-Dichlorobenzoyl-CoA (rxn03751; conditional)
NADH + O2 + H+ + 2-Chlorobenzoate <=> NAD + CO2 + Catechol + Cl- (rxn05924; conditional)
NADH + 2-Bromomaleylacetate <=> NAD + HBr + Maleylacetate (rxn07595; conditional)
NADH + O2 + H+ + 2-Fluorobenzoate <=> NAD + 2-Fluorocyclohexadiene-cis,cis-1,2-diol-1-carboxylate (rxn07889; conditional)
NADH + O2 + H+ + 2-Fluorobenzoate <=> NAD + 6-Fluorocyclohexadiene-cis,cis-1,2-diol-1-carboxylate (rxn07890; conditional)
NADH + O2 + H+ + Fluorobenzene <=> NAD + 4-Fluorocyclohexadiene-cis,cis-1,2-diol (rxn07892; conditional)
NAD + 4-Fluorocyclohexadiene-cis,cis-1,2-diol <=> NADH + H+ + 4-Fluorocatechol (rxn07894; conditional)
O2 + 4-Fluorocatechol <=> 2 H+ + 3-Fluoro-cis,cis-muconate (rxn07903; conditional)
  requires: catechol 1,2-dioxygenase (EC 1.13.11.1)
H+ + 3-Fluoro-cis,cis-muconate <=> 4-Fluoromuconolactone (rxn07904; conditional)
H2O + 4-Fluoromuconolactone <=> 2 H+ + F- + Maleylacetate (rxn07909; conditional)
H2O + 4-Fluorobenzoyl-CoA <=> H+ + F- + 4-Hydroxybenzoyl-CoA (rxn07906; conditional)
ATP + CoA + 4-Fluorobenzoate <=> PPi + AMP + 4-Fluorobenzoyl-CoA (rxn07905; conditional)
NADH + O2 + H+ + Fluorobenzene <=> NAD + 1-Fluorocyclohexadiene-cis,cis-1,2-diol (rxn07893; conditional)
1-Fluorocyclohexadiene-cis,cis-1,2-diol <=> H+ + Catechol + F- (rxn07895; gapfilling)
NADH + O2 + H+ + 3-Fluorobenzoate <=> NAD + 3-Fluorocyclohexadiene-cis,cis-1,2-diol-1-carboxylate (rxn07896; conditional)
NAD + 3-Fluorocyclohexadiene-cis,cis-1,2-diol-1-carboxylate <=> NADH + CO2 + 3-Fluorocatechol (rxn07899; conditional)
O2 + 3-Fluorocatechol <=> 2 H+ + 2-Fluoro-cis,cis-muconate (rxn07902; conditional)
  requires: catechol 1,2-dioxygenase (EC 1.13.11.1)
H+ + 2-Fluoro-cis,cis-muconate <=> 5-Fluoromuconolactone (rxn07907; conditional)
H2O + 5-Fluoromuconolactone <=> 2 H+ + F- + Maleylacetate (rxn07908; conditional)
NADH + O2 + H+ + 3-Fluorobenzoate <=> NAD + 5-Fluorocyclohexadiene-cis,cis-1,2-diol-1-carboxylate (rxn07897; conditional)
NAD + 5-Fluorocyclohexadiene-cis,cis-1,2-diol-1-carboxylate <=> NADH + CO2 + 4-Fluorocatechol (rxn07900; conditional)
NADH + O2 + H+ + 4-Fluorobenzoate <=> NAD + 4-Fluorocyclohexadiene-cis,cis-1,2-diol-1-carboxylate (rxn07898; conditional)
NAD + 4-Fluorocyclohexadiene-cis,cis-1,2-diol-1-carboxylate <=> NADH + CO2 + 4-Fluorocatechol (rxn07901; conditional)
2 H2O + H+ + Bromoxynil <=> NH3 + 3,5-Dibromo-4-hydroxybenzoate (rxn03021; conditional)
2 NADPH + O2 + 3 H+ + Bromoxynil <=> H2O + 2 NADP + HCN + 2,6-Dibromohydroquinone (rxn07593; conditional)
H2O + 4-Chlorobenzoyl-CoA <=> H+ + Cl- + 4-Hydroxybenzoyl-CoA (rxn06588; conditional)
H2O + Bromoxynil <=> 3,5-Dibromo-4-hydroxybenzamide (rxn07594; conditional)
H2O + H+ + 3,5-Dibromo-4-hydroxybenzamide <=> NH3 + 3,5-Dibromo-4-hydroxybenzoate (rxn07596; conditional)